L-arginine biosynthesis in Neisseria meningitidis serogroup C / serotype 2a (strain ATCC 700532 / DSM 15464 / FAM18)

Class: Amino-acid biosynthesis

Sub-pathway: L-arginine from L-ornithine and carbamoyl phosphate
Step 1 of 3: Ornithine carbamoyltransferase, gene argF (NMC1493), UniProt A1KUZ7, EC 2.1.3.3
  carbamoyl phosphate + L-ornithine = L-citrulline + phosphate + H(+) [RHEA:19513]
  Location: Cytoplasm
  Evidence for the pathway: by sequence model
Step 2 of 3: Argininosuccinate synthase, gene argG (NMC2106), UniProt A1KWJ8, EC 6.3.4.5
  L-citrulline + L-aspartate + ATP = 2-(N(omega)-L-arginino)succinate + AMP + diphosphate + H(+) [RHEA:10932]
  Location: Cytoplasm
  Evidence for the pathway: by sequence model
Step 3 of 3: Argininosuccinate lyase, gene argH (NMC0580), UniProt A1KSP4, EC 4.3.2.1
  2-(N(omega)-L-arginino)succinate = fumarate + L-arginine [RHEA:24020]
  Location: Cytoplasm
  Evidence for the pathway: by sequence model

Sub-pathway: N(2)-acetyl-L-ornithine from L-glutamate
Step 2 of 4: Acetylglutamate kinase, gene argB (NMC1038), UniProt A1KTW0, EC 2.7.2.8
  N-acetyl-L-glutamate + ATP = N-acetyl-L-glutamyl 5-phosphate + ADP [RHEA:14629]
  Location: Cytoplasm
  Function: Catalyzes the ATP-dependent phosphorylation of N-acetyl-L-glutamate.
  Evidence for the pathway: by sequence model
Step 3 of 4: N-acetyl-gamma-glutamyl-phosphate reductase, gene argC (NMC0434), UniProt A1KSA9, EC 1.2.1.38
  N-acetyl-L-glutamate 5-semialdehyde + phosphate + NADP(+) = N-acetyl-L-glutamyl 5-phosphate + NADPH + H(+) [RHEA:21588]
  Location: Cytoplasm
  Function: Catalyzes the NADPH-dependent reduction of N-acetyl-5-glutamyl phosphate to yield N-acetyl-L-glutamate 5-semialdehyde.
  Evidence for the pathway: by sequence model
